hsa-miR-519e-5p
Homo sapiens, miRTarBase

Content: experimentally tested microRNA to target interactions; genes are those of the organism named

Repressed targets with strong evidence (2):
- NOTCH2 (notch receptor 2): HITS-CLIP, luciferasereporterassay, westernblotting, qrt-pcr; PMID 32844486
- GABPB1-AS1 (GABPB1 antisense RNA 1): Luciferase reporter assay, Western blotting, Immunoprecipitaion (IP), qRT-PCR, In situ hybridization; PMID 32844486

Weak evidence from HITS-CLIP, PMID 19536157 (39):
- ZNF398 (zinc finger protein 398)
- FAM9C (family with sequence similarity 9 member C)
- SAMD7 (sterile alpha motif domain containing 7)
- GANAB (glucosidase II alpha subunit)
- ARL4D (ARF like GTPase 4D)
- SLC12A3 (solute carrier family 12 member 3)
- CHCHD3 (coiled-coil-helix-coiled-coil-helix domain containing 3)
- DAO (D-amino acid oxidase)
- SPATS2 (spermatogenesis associated serine rich 2)
- PSME3 (proteasome activator subunit 3)
- SERINC1 (serine incorporator 1)
- HEATR5A (HEAT repeat containing 5A)
- CYB561D1 (cytochrome b561 family member D1)
- MBTPS2 (membrane bound transcription factor peptidase, site 2)
- LYRM7 (LYR motif containing 7)
- FAM20B (FAM20B glycosaminoglycan xylosylkinase)
- ERP44 (endoplasmic reticulum protein 44)
- BTN3A2 (butyrophilin subfamily 3 member A2)
- TGFBR2 (transforming growth factor beta receptor 2)
- OSTM1 (osteoclastogenesis associated transmembrane protein 1)
- FAM131B (family with sequence similarity 131 member B)
- SOX9 (SRY-box transcription factor 9)
- GRIN2A (glutamate ionotropic receptor NMDA type subunit 2A)
- SNAP25 (synaptosome associated protein 25)
- DNAH3 (dynein axonemal heavy chain 3)
- MGAT5 (alpha-1,6-mannosylglycoprotein 6-beta-N-acetylglucosaminyltransferase)
- GMPS (guanosine monophosphate synthase)
- WNK2 (WNK lysine deficient protein kinase 2)
- SKA1 (spindle and kinetochore associated complex subunit 1)
- EPHB4 (EPH receptor B4)
- LGSN (lengsin, lens protein with glutamine synthetase domain)
- ADAM17 (ADAM metallopeptidase domain 17)
- ATF5 (activating transcription factor 5)
- TGFBI (transforming growth factor beta induced)
- TTC33 (tetratricopeptide repeat domain 33)
- NCS1 (neuronal calcium sensor 1)
- PRKAB2 (protein kinase AMP-activated non-catalytic subunit beta 2)
- RAB40A (RAB40A, member RAS oncogene family)
- SLC24A2 (solute carrier family 24 member 2)

Weak evidence from HITS-CLIP, PMID 23313552 (1):
- ATP1B3 (ATPase Na+/K+ transporting subunit beta 3)

Weak evidence from HITS-CLIP, PMID 23824327 (60):
- AADACL3 (arylacetamide deacetylase like 3)
- ABHD10 (abhydrolase domain containing 10, depalmitoylase)
- ABRAXAS2 (abraxas 2, BRISC complex subunit)
- ARFGEF3 (ARFGEF family member 3)
- ATXN1 (ataxin 1)
- ATXN7 (ataxin 7)
- BSPRY (B-box and SPRY domain containing)
- C8orf44-SGK3 (C8orf44-SGK3 readthrough)
- CACNA1A (calcium voltage-gated channel subunit alpha1 A)
- CD55 (CD55 molecule (Cromer blood group))
- CDK9 (cyclin dependent kinase 9)
- CEMIP2 (cell migration inducing hyaluronidase 2)
- CERT1 (ceramide transporter 1)
- CHCHD4 (coiled-coil-helix-coiled-coil-helix domain containing 4)
- CHST3 (carbohydrate sulfotransferase 3)
- CMBL (carboxymethylenebutenolidase homolog)
- DAAM1 (dishevelled associated activator of morphogenesis 1)
- DR1 (down-regulator of transcription 1)
- ERVMER34-1 (endogenous retrovirus group MER34 member 1, envelope)
- FGFR1OP2 (FGFR1 oncogene partner 2)
- GPR158 (G protein-coupled receptor 158)
- GUCA1B (guanylate cyclase activator 1B)
- HJV (hemojuvelin BMP co-receptor)
- KDM5B (lysine demethylase 5B)
- LPCAT3 (lysophosphatidylcholine acyltransferase 3)
- MAP3K9 (mitogen-activated protein kinase kinase kinase 9)
- MCU (mitochondrial calcium uniporter)
- MYO5A (myosin VA)
- NIBAN1 (niban apoptosis regulator 1)
- NIFK (nucleolar protein interacting with the FHA domain of MKI67)
- NKX2-4 (NK2 homeobox 4)
- NOTCH1 (notch receptor 1)
- NPHP3 (nephrocystin 3)
- PCP4L1 (Purkinje cell protein 4 like 1)
- PDE1A (phosphodiesterase 1A)
- PER1 (period circadian regulator 1)
- POLR3A (RNA polymerase III subunit A)
- POP4 (POP4 ribonuclease P/MRP subunit)
- PPP3R1 (protein phosphatase 3 regulatory subunit B, alpha)
- PRR13 (proline rich 13)
- PTGDR2 (prostaglandin D2 receptor 2)
- RAB19 (RAB19, member RAS oncogene family)
- RBM12B (RNA binding motif protein 12B)
- SERPING1 (serpin family G member 1)
- SGCD (sarcoglycan delta)
- SGK3 (serum/glucocorticoid regulated kinase family member 3)
- SLC22A3 (solute carrier family 22 member 3)
- SMCR8 (SMCR8-C9orf72 complex subunit)
- STON2 (stonin 2)
- TBC1D13 (TBC1 domain family member 13)
- TIGAR (TP53 induced glycolysis regulatory phosphatase)
- TIMM10 (translocase of inner mitochondrial membrane 10)
- TNPO3 (transportin 3)
- TOMM40 (translocase of outer mitochondrial membrane 40)
- UNC45B (unc-45 myosin chaperone B)
- VPS45 (vacuolar protein sorting 45 homolog)
- WSB1 (WD repeat and SOCS box containing 1)
- ZDHHC24 (zDHHC palmitoyltransferase 24)
- ZDHHC5 (zDHHC palmitoyltransferase 5)
- ZNF99 (zinc finger protein 99)

Weak evidence from HITS-CLIP, PMID 27418678 (3):
CELF5, NRG2, POU2F1

Weak evidence from HITS-CLIP, PMID 28735896 (1):
- ZNF248 (zinc finger protein 248)

Weak evidence from PAR-CLIP, PMID 20371350 (21):
- ARPP19 (cAMP regulated phosphoprotein 19)
- BTF3L4 (basic transcription factor 3 like 4)
- DKK3 (dickkopf Wnt signaling pathway inhibitor 3)
- EXOSC2 (exosome component 2)
- FRMPD4 (FERM and PDZ domain containing 4)
- ITGA9 (integrin subunit alpha 9)
- POTEG (POTE ankyrin domain family member G)
- POTEM (POTE ankyrin domain family member M)
- PRKD1 (protein kinase D1)
- RPS26 (ribosomal protein S26)
- TNRC6C (trinucleotide repeat containing adaptor 6C)
- UQCC6 (ubiquinol-cytochrome c reductase complex assembly factor 6)
- ZFP69B (ZFP69 zinc finger protein B)
- ZNF107 (zinc finger protein 107)
- ZNF254 (zinc finger protein 254)
- ZNF431 (zinc finger protein 431)
- ZNF468 (zinc finger protein 468)
- ZNF544 (zinc finger protein 544)
- ZNF584 (zinc finger protein 584)
- ZNF616 (zinc finger protein 616)
- ZNF675 (zinc finger protein 675)

Weak evidence from PAR-CLIP, PMID 21572407 (11):
DAPK2 CELF1 MIX23 FUT4 PM20D2 ROCK2 CDC23 ZNF117 CSTF2T RPL32 CLIC4

Weak evidence from PAR-CLIP, PMID 22012620 (18):
- GPATCH2L (G-patch domain containing 2 like)
- ACOT9 (acyl-CoA thioesterase 9)
- H1-0 (H1.0 linker histone)
- GARIN1A (golgi associated RAB2 interactor 1A)
- AGK (acylglycerol kinase)
- AFF4 (ALF transcription elongation factor 4)
- CCDC140 (CCDC140 long non-coding RNA)
- KDM3B (lysine demethylase 3B)
- FCGR3B (Fc gamma receptor IIIb)
- TANGO2 (transport and golgi organization 2 homolog)
- SDR16C5 (short chain dehydrogenase/reductase family 16C member 5)
- ZNF621 (zinc finger protein 621)
- GPD1 (glycerol-3-phosphate dehydrogenase 1)
- PHACTR4 (phosphatase and actin regulator 4)
- SGTB (small glutamine rich tetratricopeptide repeat co-chaperone beta)
- PTGER3 (prostaglandin E receptor 3)
- GIGYF2 (GRB10 interacting GYF protein 2)
- CCN1 (cellular communication network factor 1)

Weak evidence from PAR-CLIP, PMID 23446348 (7):
LY6K, PEX13, VAV3, ZNF138, ZNF440, ZNF732, ZNF772

Weak evidence from PAR-CLIP, PMID 23592263 (8):
- FAM217B (family with sequence similarity 217 member B)
- NR1D2 (nuclear receptor subfamily 1 group D member 2)
- RABL2A (RAB, member of RAS oncogene family like 2A)
- RABL2B (RAB, member of RAS oncogene family like 2B)
- RARA (retinoic acid receptor alpha)
- RTL8C (retrotransposon Gag like 8C)
- TMTC3 (transmembrane O-mannosyltransferase targeting cadherins 3)
- ZNF148 (zinc finger protein 148)

Weak evidence from PAR-CLIP, PMID 23708386 (2):
NUP54, RPAP2

Weak evidence from PAR-CLIP, PMID 24398324 (4):
ZNF83, PCMTD2, ZNF669, ZNF791

Weak evidence from PAR-CLIP, PMID 26701625 (3):
- VGLL2 (vestigial like family member 2)
- POLE (DNA polymerase epsilon, catalytic subunit)
- GINS3 (GINS complex subunit 3)

Weak evidence from PAR-CLIP, PMID 27292025 (7):
- PCBD2 (pterin-4 alpha-carbinolamine dehydratase 2)
- TAPBP (TAP binding protein)
- CAB39 (calcium binding protein 39)
- POLM (DNA polymerase mu)
- MPHOSPH9 (M-phase phosphoprotein 9)
- IL6R (interleukin 6 receptor)
- ZNF648 (zinc finger protein 648)
